Several mechanisms associated with Alzheimer’s Disease (AD) and their possible prevention by some phytochemicals
Neuroprotection: Targeting Multiple Pathways by Naturally Occurring Phytochemicals. Andleeb Khan, et al. Biomedicines. 2020 Aug;8(8):284. PMC7459826, F3

Schematic representation of the several mechanisms associated with Alzheimer’s Disease (AD) and their possible prevention by some phytochemicals. The main hallmarks of AD; amyloid plague and NFT are prevented by curcumin and luteolin via GSK 3β pathway. Curcumin, genistin, and luteolin decreases the oxidative stress in the neuron. Neuroinflammation is also inhibited by genistin and apigenin. The pathway of apoptosis, activated in AD is blocked by the use of apigenin. Apigenin also activates BDNF/ERK/CREB pathway leading to neuronal survival.

Candidate Homo sapiens genes, from OCR of the figure and alias matching: BDNF, FADD, MAP2K1, MAP2K2, CASP1, CASP2, CASP8, CASP9, CASP14, CASP12, CASP3, CASP4, CASP5, CASP6, CASP7, CASP10, ATF2, CREB5, CREB3, CREB3L3, ATF1, CREB1, CREM, CREB3L2, CREB3L1, CREB3L4
